TMEM16A Ca2+-activated Cl− channel inhibition ameliorates acute pancreatitis via the IP3R/Ca2+/NFKB/IL-6 signaling pathway
TMEM16A Ca2+-activated Cl− channel inhibition ameliorates acute pancreatitis via the IP3R/Ca2+/NFκB/IL-6 signaling pathway. Qinghua Wang, et al. J Adv Res. 2020 May;23:25-35. PMC7016042, F40

Figure.
